# XylR regulon

Organism: Bifidobacterium animalis subsp. lactis AD011
Source: RegPrecise 3
Regulator type: Transcription factor
Size: 3 genes in 3 operons
Method: comparative genomics reconstruction; positions are relative to the first gene's start codon

Regulated operons:
Operon xylR
  Site: TATAGTATGTTCATTAAACTAAT at -88 (score 5.6)
  xylR (BLA_1053): Xylose repressor XylR, ROK family
Operon xylA
  Site: TATAGTATTTTCGTTTTACTATA at -122 (score 5.1)
  xylA (BLA_0485): Xylose isomerase (EC 5.3.1.5)
Operon xylB
  Site: ATTAGTTTAATGAACATACTATA at -121 (score 5.6)
  xylB (BLA_1052): Xylulose kinase (EC 2.7.1.17)

Biological process: Xylose utilization
Effector: Xylose
Regulator family: ROK
Regulator locus tag: BLA_1053
Regulog: XylR - Bifidobacteriaceae
